microRNA: hsa-miR-6849-3p
Species: Mus musculus
Database: miRTarBase
Content: experimentally tested microRNA to target interactions; genes are those of the organism named

Weak evidence from HITS-CLIP聽, PMID 24038734 (10):
Acbd7 Ccdc117 Fam216a H6pd Kras Lhx4 Serpine1 Serping1 Socs6 Vsig2
